EC 2.4.1.67: galactinol--raffinose galactosyltransferase

Other names: galactinol-raffinose galactosyltransferase; stachyose synthetase
Class: Transferases (EC 2.-.-.-) > Glycosyltransferases (EC 2.4.-.-) > Hexosyltransferases (EC 2.4.1.-)
Reaction catalysed:
- alpha-D-galactosyl-(1->3)-1D-myo-inositol + raffinose = stachyose + myo-inositol
Rhea reactions: alpha-D-galactosyl-(1->3)-1D-myo-inositol + raffinose = stachyose + myo-inositol (RHEA:20776)
Comments:
- This enzyme also catalyzes galactosyl transfer from stachyose to raffinose (shown by labeling).
- For synthesis of the substrate, see EC 2.4.1.123.
- See also EC 2.4.1.82.
Pathways recorded on its proteins:
- Glycan metabolism; stachyose biosynthesis; stachyose from raffinose (1)

Swiss-Prot proteins (1 in 1 organisms):
- Pisum sativum (Garden pea) (Lathyrus oleraceus): STS1 (Q93XK2)
